Pathway figure: Schematic of sensory and reflex pathways regulating tear production and corneal sensation in the rat
Paper: Denervation of the Lacrimal Gland Leads to Corneal Hypoalgesia in a Novel Rat Model of Aqueous Dry Eye Disease. Sue A. Aicher, et al. Invest Ophthalmol Vis Sci. 2015 Oct;56(11):6981-6989. PMC4627470, F1

Caption: Schematic of sensory and reflex pathways regulating tear production and corneal sensation in the rat. Corneal sensation and tear film status are monitored by corneal afferents that innervate the corneal epithelium, have their cell bodies in the trigeminal ganglion (TG), and send projections via the trigeminal nerve (purple line) to the trigeminal dorsal horn (DH). Ascending pathways from the DH (red arrows) mediate pain and behavior in response to corneal stimulation. A separate reflex circuit from the DH (dotted lines) mediates tear production (Tears) via the parasympathetic reflex pathway through the superior salivatory nucleus (SSN) and pterygopalatine ganglion (PPG) to the lacrimal gland (Lac). In our novel DED rat model, a saporin toxin is microinjected into the extraorbital lacrimal gland (Lac) and ablates a portion of the innervating cholinergic nerve fibers (ACh) that originate in the PPG. ACh, acetylcholine; CNS, central nervous system; PNS, peripheral nervous system.
